Pathway: L-arginine biosynthesis
Organism: Sodalis glossinidius (strain morsitans)

Class: Amino-acid biosynthesis

Regulator: Arginine repressor, gene argR (SG0359), UniProt Q2NW41
  Location: Cytoplasm
  Function: Regulates arginine biosynthesis genes.

Sub-pathway: L-arginine from L-ornithine and carbamoyl phosphate
Step 3 of 3: Argininosuccinate lyase, gene argH (SG2159), UniProt Q2NQZ1, EC 4.3.2.1
  2-(N(omega)-L-arginino)succinate = fumarate + L-arginine [RHEA:24020]
  Location: Cytoplasm
  Evidence for the pathway: by sequence model

Sub-pathway: N(2)-acetyl-L-ornithine from L-glutamate
Step 2 of 4: Acetylglutamate kinase, gene argB (SG2160), UniProt Q2NQZ0, EC 2.7.2.8
  N-acetyl-L-glutamate + ATP = N-acetyl-L-glutamyl 5-phosphate + ADP [RHEA:14629]
  Location: Cytoplasm
  Evidence for the pathway: by sequence model
